A biochemical reaction

## Equation
ADP-glucose + D-Glucose <=> alpha,alpha-Trehalose + ADP

## Compounds
  ADP (C00008, C10H15N5O10P2)
  D-Glucose (C00031, C6H12O6)
  ADP-glucose (C00498, C16H25N5O15P2)
  alpha,alpha-Trehalose (C01083, C12H22O11)

## Substrate-product pairs
  ADP / ADP-glucose (RC00005)
  D-Glucose / alpha,alpha-Trehalose (RC00049)

## Pathways
  Starch and sucrose metabolism (map00500)
  Metabolic pathways (map01100)

The reaction described above: ADP-glucose: D-glucose 1-alpha-D-glucosyltransferase
KEGG reaction R08946

## Enzymes
  alpha,alpha-trehalose synthase (EC 2.4.1.245)

## Orthologs
  trehalose synthase (treT, K13057)

## Cross-references
  RHEA: 25411
